Organism: Homo sapiens
Source: Vesiclepedia, tissue

Members (2):
FLOT2, PDCD6IP

Category: Oligodendrocytes